Organism: Yersinia pestis bv. Antiqua (strain Antiqua)

Regulator: Arginine repressor, gene argR (YPA_0067), UniProt Q1CBY6
  Location: Cytoplasm
  Function: Regulates arginine biosynthesis genes.

Sub-pathway: L-arginine from L-ornithine and carbamoyl phosphate
Step 3 of 3: Argininosuccinate lyase, gene argH (YPA_0099), UniProt Q1CBV4, EC 4.3.2.1
  2-(N(omega)-L-arginino)succinate = fumarate + L-arginine [RHEA:24020]
  Location: Cytoplasm
  Evidence for the pathway: by sequence model

Sub-pathway: N(2)-acetyl-L-ornithine from L-glutamate
Step 1 of 4: Amino-acid acetyltransferase, gene argA (YPA_0494), UniProt Q1CAR0, EC 2.3.1.1
  L-glutamate + acetyl-CoA = N-acetyl-L-glutamate + CoA + H(+) [RHEA:24292]
  Location: Cytoplasm
  Evidence for the pathway: by sequence model
Step 2 of 4: Acetylglutamate kinase, gene argB (YPA_0098), UniProt Q1CBV5, EC 2.7.2.8
  N-acetyl-L-glutamate + ATP = N-acetyl-L-glutamyl 5-phosphate + ADP [RHEA:14629]
  Location: Cytoplasm
  Evidence for the pathway: by sequence model

Pathway: L-arginine biosynthesis (amino-acid biosynthesis) in Yersinia pestis bv. Antiqua (strain Antiqua).
